# homocysteine synthase O-acetylhomoserine (thiol)-lyase; O-acetyl-L-homoserine sulfhydrylase (metY, PA5025)

Organism: Pseudomonas aeruginosa PAO1
Location: Cytoplasmic
General function: cellular amino acid metabolic process, sulfur compound metabolic process
Specific function: L-threonine ammonia-lyase activity, catalytic activity, pyridoxal phosphate binding

## Gene Ontology
Function: L-threonine ammonia-lyase activity; catalytic activity; pyridoxal phosphate binding
Process: cellular amino acid metabolic process; sulfur compound metabolic process